Organism: Koribacter versatilis (strain Ellin345)

Sub-pathway: L-leucine from 3-methyl-2-oxobutanoate
Step 2 of 4: 3-isopropylmalate dehydratase large subunit, gene leuC (Acid345_2916), UniProt Q1IMI3, EC 4.2.1.33
  (2R,3S)-3-isopropylmalate = (2S)-2-isopropylmalate [RHEA:32287]
  Cofactors: [4Fe-4S] cluster
  Evidence for the pathway: by sequence model
Step 2 of 4: 3-isopropylmalate dehydratase small subunit, gene leuD (Acid345_2915), UniProt Q1IMI4, EC 4.2.1.33
  (2R,3S)-3-isopropylmalate = (2S)-2-isopropylmalate [RHEA:32287]
  Function: Catalyzes the isomerization between 2-isopropylmalate and 3-isopropylmalate, via the formation of 2-isopropylmaleate.
  Evidence for the pathway: by sequence model

Pathway: L-leucine biosynthesis (amino-acid biosynthesis) in Koribacter versatilis (strain Ellin345).
